SynGO synapse annotation of Neto2
GO-CAM causal activity model. Organism: Mus musculus.
Rationale: Fig.2: "KARs are reduced in the cerebellar PSD of Neto2-null mice." 9/7/2018 Pim - Based on the known transmembrane topology of the protein, the "integral component of ... membrane" term was chosen.. Experimental description: - "A) Immunoblots (representative of three experiments) of proteins from cerebellar homogenates and cerebellar PSD fractions of wild-type (Wt) and Neto2-null (Neto2-/-) mice."

Annotated activities:
1. activity of Neto2 [PMID 23236500]
   occurs in: postsynaptic density membrane (part of glutamatergic synapse (part of cerebellum)) [PMID 23236500]

Gene products: Neto2